Ortholog: phosphoribosylaminoimidazole carboxylase / phosphoribosylaminoimidazole-succinocarboxamide synthase
KEGG ortholog K01587
Symbol: PAICS
EC: 4.1.1.21, 6.3.2.6

Reactions catalysed:
  1-(5-Phospho-D-ribosyl)-5-amino-4-imidazolecarboxylate <=> Aminoimidazole ribotide + CO2 (R04209)
  ATP + 1-(5-Phospho-D-ribosyl)-5-amino-4-imidazolecarboxylate + L-Aspartate <=> ADP + Orthophosphate + 1-(5'-Phosphoribosyl)-5-amino-4-(N-succinocarboxamide)-imidazole (R04591)

Pathways:
  Purine metabolism (map00230)
  Metabolic pathways (map01100)
  Biosynthesis of secondary metabolites (map01110)

Modules:
  De novo purine biosynthesis, PRPP + glutamine => IMP (M00048)

Diseases:
  Phosphoribosylaminoimidazole carboxylase deficiency (H03014)

Functional classification:
  Enzymes > 4. Lyases > 4.1  Carbon-carbon lyases > 4.1.1  Carboxy-lyases > 4.1.1.21  phosphoribosylaminoimidazole carboxylase
  Enzymes > 6. Ligases > 6.3  Forming carbon-nitrogen bonds > 6.3.2  Acid-D-amino-acid ligases (peptide synthases) > 6.3.2.6  phosphoribosylaminoimidazolesuccinocarboxamide synthase

Genes in model organisms:
  Homo sapiens (human): PAICS
  Mus musculus (house mouse): Paics
  Drosophila melanogaster (fruit fly): Paics
  Caenorhabditis elegans (nematode): paic-1
  Rattus norvegicus (rat): 100359876, Paics
  Danio rerio (zebrafish): paics

Cross-references:
  GO: 0004638 0004639

References:
  O'Donnell AF et al. The Drosophila melanogaster ade5 gene encodes a bifunctional enzyme for two steps in the de novo purine synthesis pathway. Genetics 154:1239-53 (2000) doi:10.1093/genetics/154.3.1239
